MNXR176765: RXN-3121.c

Reaction: 4-O-(indol-3-ylacetyl)-beta-D-glucose = 1-O-(indol-3-ylacetyl)-beta-D-glucose
Mass and charge balanced.

The same reaction in each source database:
- ModelSEED rxn23833 (RXN-3121.c): Indole-3-acetyl-beta-1-D-glucose = 4-O-indol-3-ylacetyl-beta-D-glucose
